Relations of Homo sapiens NR4A3 in Comparative Toxicogenomics Database, through Pathway Commons
Gene-to-gene relations here were derived automatically, often by joining two papers through a shared chemical. They need not mean that one gene acts on the other.

NR4A3 controls expression of CYP19A1 [PMID 19822197].
NR4A3 has its expression controlled by ESR2 [PMID 19059307]; NOG [PMID 27188386].
NR4A3 is affected by (-)-epigallocatechin 3-gallate [PMID 22079256]; 1,8-cineole [PMID 36331666]; 15-acetyldeoxynivalenol [PMID 23792671]; 17beta-estradiol [PMID 31614463]; 2,2',5,5'-tetrachlorobiphenyl [PMID 36804509]; 2-trans,6-trans,10-trans-geranylgeranyl diphosphate [PMID 16005304]; 6alpha-methylprednisolone [PMID 19192274]; 8-Br-cAMP [PMID 22079614]; CGP 52608 [PMID 28238834]; FR900359 [PMID 37730182]; L-ascorbic acid [PMID 16443354]; LY294002 [PMID 12710931]; N(alpha)-methyl-L-tryptophan [PMID 31054353]; N-methyl-4-phenylpyridinium; S-(1,2-dichlorovinyl)-L-cysteine [PMID 35811015]; Y-27632 [PMID 16005304]; Zinc deficiency [PMID 16979875, 18593933]; acetylsalicylic acid [PMID 15928584]; all-trans-retinoic acid [PMID 16443354, 23724009, 33167477]; aristolochic acid A [PMID 33212167]; arsenite(3-) [PMID 22959463, 23974009]; atrazine [PMID 18461179]; azathioprine [PMID 19192274]; bathocuproine disulfonic acid [PMID 15477007]; benzene [PMID 19162166].
NR4A3 is affected by benzo[a]pyrene [PMID 21839799, 27901495, 32234424]; bisphenol A [PMID 25181051, 25594700, 27685785, 37611474]; bisphenol F [PMID 30951980, 33476716]; butanal [PMID 26079696]; cisplatin [PMID 27392435]; copper(II) oxide [PMID 22077320]; copper(II) sulfate [PMID 19549813]; crocidolite asbestos [PMID 18687144, 25757056]; cylindrospermopsin [PMID 24921660]; deoxynivalenol [PMID 26763390, 35307453]; dexamethasone [PMID 25047013]; dieldrin [PMID 31068361]; dorsomorphin [PMID 27188386]; doxorubicin [PMID 29803840]; gemcitabine [PMID 17039268]; ionomycin [PMID 15477007, 25613284]; leflunomide [PMID 28988120]; lipopolysaccharide [PMID 35811015]; malathion [PMID 37047231]; melphalan [PMID 22363485]; methotrexate [PMID 19192274]; methylisothiazolinone [PMID 31629900]; mevalonic acid [PMID 16005304]; mono(2-ethylhexyl) phthalate [PMID 19822197]; nickel atom [PMID 23195993, 25583101].
NR4A3 is affected by paraquat [PMID 32680482, 34097952]; phorbol 13-acetate 12-myristate [PMID 15477007, 16979875, 25613284]; piroxicam [PMID 19192274]; potassium chromate [PMID 22079256]; prednisolone [PMID 19192274]; pyrrolidine dithiocarbamate [PMID 15477007]; raloxifene hydrochloride [PMID 19059307]; silicon dioxide [PMID 22300531, 23221170, 23806026, 25351596, 25895662]; simvastatin; sodium arsenite [PMID 21281968, 34032870]; sodium aurothiomalate [PMID 19192274]; sulforaphane [PMID 31838189]; tamoxifen [PMID 19059307]; torcetrapib [PMID 19164467, 23228038]; urethane [PMID 28818685]; valproic acid [PMID 23179753, 24383497, 25979313, 26272509, 27188386, 28001369].
NR4A3 is in a complex with RORA.